Reaction: 2 5-ammoniolevulinate (CHEBI:356416) => 2 water (CHEBI:15377) + porphobilinogen(1-) (CHEBI:58126) + hydron (CHEBI:15378)

Mechanism proposal 1 (rating 3 of 3): Two key lysine residues are located close to one another in the active and play a coordinated role in the mechanism of porphobilinogen synthesis, via formation of two Schiff bases with the two substrates. First P-side ALA binds and forms a Schiff base intermediate between C4 and one active site lysine (Lys260). This formally generates a water molecule, which is free to leave the open active site. A-side ALA binds next and forms a Schiff base intermediate between C4 and the adjacent active site lysine (Lys205). The next step in the reaction appears to be the formation of a bond between C3 of A-side ALA and C4 of P-side ALA, accompanied by the loss of one proton from C3 of A-side ALA. To complete formation of the pyrrole ring, the penultimate step in the reaction is a transfer of C4 of A-side ALA from its Schiff base with the active site lysine to a chemically comparable linkage with the C5-amino moiety of P-side ALA. This generates an almost-pyrrole intermediate. The final step in the PBGS catalysed reaction is the binding of P-side ALA to an adjacent active site of the octamer, which is then accompanied by conformational changes that open the neighbouring active site lid, which is accompanied by the breakdown of the covalent 'almost-product' complex and release of porphobilinogen. The residues performing general acid/base functions are yet to be formally identified.
Step 1. The zinc activated water deprotonates Lys260, activating it for the first step in Schiff base formation.
Step 2. Lys260 initiates a nucleophilic attack at the substrate's C4 carbonyl carbon in the first step of Schiff base formation.
Step 3. In a proton rearrangement, the newly formed oxyanion deprotonates the positively charged nitrogen of Lys260.
Step 4. The long pair of Lys260 initiates the elimination of the hydroxyl group as water, with the extra proton being donated by the zinc activated water.
Step 5. The zinc activated water deprotonates Lys205, activating it for the first step in Schiff base formation.
Step 6. Lys205 initiates a nucleophilic attack at the second substrate's C4 carbonyl carbon in the first step of Schiff base formation.
Step 7. In a proton rearrangement, the newly formed oxyanion deprotonates the positively charged nitrogen of Lys205.
Step 8. The long pair of Lys260 initiates the elimination of the hydroxyl group as water, with the extra proton being donated by the zinc activated water.
Step 9. Zinc activated water deprotonates the Lys205 bound intermediate at the C3 carbon, initiating a tautomerisation.
Step 10. The lone pair of Lys205 initiates a double bond rearrangement that results in a nucleophilic attack of the Lys205 bound intermediate upon the C4 carbonyl carbon of the Lys260 bound intermediate, forming the new C3-C4 double bond.
Step 11. The amine group of the Lys260 bound intermediate initiates an intramolecular nucleophilic attack upon the C4 of the Lys205 bound intermediate, which in turn deprotonates the zinc activated water.
Step 12. Zinc activated water deprotonates the intermediate, causing an elimination of Lys205.
Step 13. The covalently attached Lys260 deprotonates the zinc activated water.
Step 14. Zinc activated water deprotonates the intermediate, causing an elimination of Lys260.
Step 15. Lys260 deprotonates the intermediate causing a double bond rearrangement that results in the final, aromatic, product.
Step 16. Lys205 deprotonates the zinc activated water to regenerate the enzyme's starting state.
Chemical components: bimolecular nucleophilic addition, intramolecular nucleophilic addition, cyclisation, enzyme-substrate complex formation, inferred reaction step, native state of enzyme regenerated, enzyme-substrate complex cleavage, unimolecular elimination by the conjugate base, assisted tautomerisation (not keto-enol), dehydration, bimolecular elimination, schiff base formed, proton transfer
References: (PMID:12079382); (PMID:15381398); (PMID:12196142); (PMID:11545591); (PMID:19822707); (PMID:28045381); (PMID:16819823); (PMID:10356331); (PMID:19095280)

Catalytic residues:
- Lys260 (Lys260 in PDB 1gzg chain A, CATH 3.20.20.70): covalently attached, electron pair acceptor, electron pair donor, hydrogen bond acceptor, hydrogen bond donor, nucleofuge, nucleophile, polar interaction, proton acceptor, proton donor
- Lys205 (Lys205 in PDB 1gzg chain A, CATH 3.20.20.70): covalently attached, electron pair acceptor, electron pair donor, hydrogen bond acceptor, hydrogen bond donor, nucleofuge, nucleophile, polar interaction, proton acceptor, proton donor

The enzyme is porphobilinogen synthase (EC 4.2.1.24), M-CSA entry 230. Reference protein: hemB (Q59643) of Pseudomonas aeruginosa (strain ATCC 15692 / DSM 22644 / CIP 104116 / JCM 14847 / LMG 12228 / 1C / PRS 101 / PAO1).
5-Aminolaevulinic acid dehydratase (porphobilinogen synthase; EC 4.2.1.24) catalyses the dimerisation of two molecules of 5-aminolaevulinic acid to give porphobilinogen in a Knorr-type pyrrole synthesis. Porphobilinogen is the pyrrole precursor utilised by all living systems for the biosynthesis of tetrapyrroles, including haems, chlorophylls and corrins.
